JAK/STAT-Dependent Chimeric Antigen Receptor (CAR) Expression: A Design Benefiting From a Dual AND/OR Gate Aiming to Increase Specificity, Reduce Tumor Escape and Affect Tumor Microenvironment
JAK/STAT-Dependent Chimeric Antigen Receptor (CAR) Expression: A Design Benefiting From a Dual AND/OR Gate Aiming to Increase Specificity, Reduce Tumor Escape and Affect Tumor Microenvironment. Javad Khanali, et al. Front Immunol. 2021;12:638639. PMC8220211, F3

SCFV/IL-12Rβ2 receptor induces CAR genes expression. The hypothetically designed cells express ScFv/IL-12Rβ2 receptor constitutively before injection. The ScFv/IL-12Rβ2 receptor consists of an extracellular domain against tumor-associated antigen 1 and the intracellular domain of β2 subunit of the human IL-12 receptor. After injection and TAA1 recognition by ScFv/IL-12Rβ2 receptor, JAK2 activates and creates a docking site for STAT4 attachment to ScFv/IL-12Rβ2 receptor endodomain. This attachment will activate the JAK2/STAT4 signaling pathway and STAT4 mediated gene expression after TAA1 recognition (, ). Based on our design, two different CAR receptors and anti-FAP BiTE genes are downstream of STAT4 responsive promoter; therefore, these genes will be expressed in consequence of TAA1 presence. Since a 2A ribosomal skip sequence separates these genes, they will be expressed simultaneously after STAT4 binding to the promoter. After CAR 1 and CAR 2 expression, they could recognize TAA2 and TAA3, respectively, and subsequently activate the CAR T cell.

Automatic matches of the figure's words to Homo sapiens gene names (unchecked): JAK2, IL12RB2, SCFV, STAT4
